Causal activity model. Organism: Mus musculus.

1. activity of Hfe [PMID 32239172]
   is causally upstream of or within step 2 (urate metabolic process) [PMID 32239172]

2. urate metabolic process
   occurs in: serum [PMID 32239172]

3. activity of Hfe [PMID 32239172]
   is causally upstream of or within step 4 (urate metabolic process) [PMID 32239172]

4. urate metabolic process
   occurs in: intestine [PMID 32239172]

5. activity of Hfe [PMID 32239172]
   is causally upstream of or within step 6 (regulation of catalytic activity) [PMID 32239172]

6. regulation of catalytic activity
   input: Xdh [PMID 32239172]

7. activity of Hfe [PMID 32239172]
   is causally upstream of or within step 8 (gene expression) [PMID 32239172]

8. gene expression
   input: Abcg2 [PMID 32239172]; Abcc4 [PMID 32239172]

9. activity of Hfe [PMID 32239172]
   is causally upstream of or within step 10 (gene expression) [PMID 32239172]

10. gene expression
   input: Trp53 [PMID 32239172]
   occurs in: intestine [PMID 32239172]

11. activity of Abcg2 [PMID 32239172]
   is causally upstream of or within step 12 (renal urate salt excretion) [PMID 32239172]

12. renal urate salt excretion
   occurs in: intestine [PMID 32239172]

Gene products: Abcc4, Abcg2, Hfe, Trp53, Xdh

Model: Abcg2, Hfe mouse PMID:32239172